Type: protein
Organism: Homo sapiens

Targets:
- [this protein] up-regulates ALK by binding. PMID 11278720
- [this protein] up-regulates the activity of ALK by binding. PMID 24694599
- [this protein] up-regulates the activity of Av/b3 integrin (complex) by binding. PMID 24694599
- [this protein] up-regulates the activity of CSPG5 by binding. PMID 24694599

Regulator: PTN
Identifier: P21246
Protein name: Pleiotrophin